MNXR118968: reaction in the MetaNetX namespace

Reaction: aldehydo-D-idose = D-idopyranose
Mass and charge balanced.
Compounds:
- aldehydo-D-idose (MNXM1102133; chebi:188986), C6H12O6, charge 0, SMILES O=C[C@@H](O)[C@H](O)[C@@H](O)[C@H](O)CO
- D-idopyranose (MNXM57103; chebi:155878), C6H12O6, charge 0, SMILES OC[C@H]1OC(O)[C@@H](O)[C@H](O)[C@H]1O

The same reaction in each source database:
- MetaCyc RXN-14848: D-idopyranose <=> aldehydo-D-idose
- ModelSEED rxn40680: D-Idose = aldehydo-D-idose
